EIF4G2: innate immunity interactions
Curated in InnateDB. Organism: Homo sapiens.

EIF4E interacts with EIF4G2 (physical association). affinity chromatography technology, epithelial cell, cervical cancer cell line, PMID 16467844; affinity chromatography technology, PMID 9418880
EIF4G2 interacts with Eif4e (physical association). classical fluorescence spectroscopy, PMID 12054859; x-ray crystallography, PMID 10394359
EIF4G2 interacts with MKNK1 (physical association). coimmunoprecipitation, kidney cell line, PMID 9878069; affinity chromatography technology, PMID 9878069
Ipo13 interacts with EIF4G2 (physical association). two hybrid, PMID 27993670